One subsystem of model_cgr1_July2018 (BioModels MODEL2408030004), a genome-scale metabolic model of an unnamed organism: 209 reactions and 107 genes (part 1 of 2).

reaction | equation | compartment | EC | gene rule | PMID
3_4DHBZtex2 | 3,4-Dihydroxybenzoate [extracellular space] + H+ [extracellular space] <=> 3,4-Dihydroxybenzoate [cytosol] + H+ [cytosol] | several | - | - | -
4HBZtex2 | 4-Hydroxybenzoate [extracellular space] + H+ [extracellular space] <=> 4-Hydroxybenzoate [cytosol] + H+ [cytosol] | several | - | - | -
5DGLCNt2r | 5-Dehydro-D-gluconate [extracellular space] + H+ [extracellular space] <=> 5-Dehydro-D-gluconate [cytosol] + H+ [cytosol] | several | - | AKG07_16765 | -
4 aminobutyrate reversible transport in via proton symport | 4-Aminobutanoate [extracellular space] + H+ [extracellular space] <=> 4-Aminobutanoate [cytosol] + H+ [cytosol] | several | - | AKG07_04555 or AKG07_07275 | -
Acetaldehyde reversible transport | Acetaldehyde [extracellular space] <=> Acetaldehyde [cytosol] | several | - | - | -
N-Acetyl-D-glucosamine transport via PEP:Pyr PTS | N-Acetyl-D-glucosamine [extracellular space] + Phosphoenolpyruvate [cytosol] => N-Acetyl-D-glucosamine 6-phosphate [cytosol] + Pyruvate [cytosol] | several | - | AKG07_06905 and AKG07_06910 and AKG07_06900 and AKG07_06915 and AKG07_06920 | -
Mannitol transport via PEP:Pyr PTS | D-Mannitol [extracellular space] + Phosphoenolpyruvate [cytosol] <=> D-Mannitol 1-phosphate [cytosol] + Pyruvate [cytosol] | several | - | AKG07_06900 | -
Pyruvate transport in via proton symport | H+ [extracellular space] + Pyruvate [extracellular space] <=> H+ [cytosol] + Pyruvate [cytosol] | several | - | AKG07_03860 | -
ACSERt | O-Acetyl-L-serine [cytosol] <=> O-Acetyl-L-serine [extracellular space] | several | - | - | -
ACt4 | Acetate [extracellular space] + Sodium [extracellular space] <=> Acetate [cytosol] + Sodium [cytosol] | several | - | AKG07_07560 | -
ADEt2r | Adenine [extracellular space] + H+ [extracellular space] <=> Adenine [cytosol] + H+ [cytosol] | several | - | AKG07_17265 | -
Adenosine transport in via proton symport | Adenosine [extracellular space] + H+ [extracellular space] <=> Adenosine [cytosol] + H+ [cytosol] | several | - | - | -
2 oxoglutarate reversible transport via symport | 2-Oxoglutarate [extracellular space] + H+ [extracellular space] <=> 2-Oxoglutarate [cytosol] + H+ [cytosol] | several | - | - | -
L-alanine transport via ABC system | L-Alanine [extracellular space] + ATP [cytosol] + H2O [cytosol] => ADP [cytosol] + L-Alanine [cytosol] + H+ [cytosol] + Phosphate [cytosol] | several | - | - | -
L alanine reversible transport via proton symport | L-Alanine [extracellular space] + H+ [extracellular space] <=> L-Alanine [cytosol] + H+ [cytosol] | several | - | AKG07_12195 | -
ALAALAabc | D-Alanyl-D-alanine [extracellular space] + ATP [cytosol] + H2O [cytosol] => ADP [cytosol] + D-Alanyl-D-alanine [cytosol] + H+ [cytosol] + Phosphate [cytosol] | several | - | AKG07_00990 or AKG07_13785 | -
Alanine-Sodium symporter | L-Alanine [extracellular space] + Sodium [extracellular space] => L-Alanine [cytosol] + Sodium [cytosol] | several | - | - | -
L asparagine reversible transport via proton symport | L-Asparagine [extracellular space] + H+ [extracellular space] <=> L-Asparagine [cytosol] + H+ [cytosol] | several | - | AKG07_12195 | -
ASO3t8 | Arsenite [cytosol] + ATP [cytosol] + H2O [cytosol] => ADP [cytosol] + Arsenite [extracellular space] + H+ [cytosol] + Phosphate [cytosol] | several | - | AKG07_14635 | -
ASO4tr | Arsenate [cytosol] + Sodium [extracellular space] <=> Arsenate [extracellular space] + Sodium [cytosol] | several | - | - | -
L-aspartate transport via ABC system | L-Aspartate [extracellular space] + ATP [cytosol] + H2O [cytosol] => ADP [cytosol] + L-Aspartate [cytosol] + H+ [cytosol] + Phosphate [cytosol] | several | 3.6.3.21 | AKG07_06590 and AKG07_06575 and AKG07_06580 and AKG07_06585 | -
L aspartate reversible transport via proton symport | L-Aspartate [extracellular space] + H+ [extracellular space] => L-Aspartate [cytosol] + H+ [cytosol] | several | - | AKG07_10070 or AKG07_02515 | -
ATP synthase (four protons for one ATP) | ADP [cytosol] + 4 H+ [extracellular space] + Phosphate [cytosol] <=> ATP [cytosol] + H2O [cytosol] + 3 H+ [cytosol] | several | 3.6.3.14 | AKG07_02175 and AKG07_02180 and AKG07_02185 and AKG07_02190 and AKG07_02195 and AKG07_02200 and AKG07_02205 and AKG07_02210 | -
Beta Alanine transport in via proton symport | Beta-Alanine [extracellular space] + H+ [extracellular space] => Beta-Alanine [cytosol] + H+ [cytosol] | several | - | AKG07_04555 or AKG07_12195 | -
(R)-3-Hydroxybutanoate transport via H+ symport | (R)-3-Hydroxybutanoate [extracellular space] + H+ [extracellular space] <=> (R)-3-Hydroxybutanoate [cytosol] + H+ [cytosol] | several | - | - | -
Biotin uptake | Biotin [extracellular space] + H+ [extracellular space] => Biotin [cytosol] + H+ [cytosol] | several | - | - | -
CA2t4 | Calcium [cytosol] + H+ [extracellular space] <=> Calcium [extracellular space] + H+ [cytosol] | several | - | - | -
Beta-carotene transport via diffusion | beta-carotene [extracellular space] <=> beta-carotene [cytosol] | several | - | - | -
CD2abc | ATP [cytosol] + Cadmium [cytosol] + H2O [cytosol] => ADP [cytosol] + Cadmium [extracellular space] + H+ [cytosol] + Phosphate [cytosol] | several | - | AKG07_14230 | -
CELBabc | ATP [cytosol] + Cellobiose [extracellular space] + H2O [cytosol] => ADP [cytosol] + Cellobiose [cytosol] + H+ [cytosol] + Phosphate [cytosol] | several | - | AKG07_14885 and AKG07_14890 and AKG07_14880 and AKG07_07800 | -
Choline transport via ABC system | ATP [cytosol] + Choline [extracellular space] + H2O [cytosol] => ADP [cytosol] + Choline [cytosol] + H+ [cytosol] + Phosphate [cytosol] | several | - | AKG07_13225 and AKG07_13220 and (AKG07_09455 or AKG07_13235) and (AKG07_13230 or AKG07_09460) | -
Choline transport via proton symport | Choline [extracellular space] + H+ [extracellular space] <=> Choline [cytosol] + H+ [cytosol] | several | - | AKG07_13905 | -
CHTBSabc | ATP [cytosol] + N,N'-diacetylchitobiose [extracellular space] + H2O [cytosol] => ADP [cytosol] + N,N'-diacetylchitobiose [cytosol] + H+ [cytosol] + Phosphate [cytosol] | several | - | - | -
Chloride transport via proton antiport (2:1) | 2 Chloride [extracellular space] + H+ [cytosol] => 2 Chloride [cytosol] + H+ [extracellular space] | several | - | - | -
CO2 transporter via diffusion | CO2 [extracellular space] <=> CO2 [cytosol] | several | - | - | -
Cobalt (Co+2) transport via diffusion (extracellular to cytoplasm) | Co2+ [cytosol] <=> Co2+ [extracellular space] | several | - | AKG07_11875 or AKG07_13435 | -
CSNt2r | Cytosine [extracellular space] + H+ [extracellular space] <=> Cytosine [cytosol] + H+ [cytosol] | several | - | AKG07_09240 | -
Cyanide transport via diffusion (extracellular to cytosol) | Hydrogen cyanide [extracellular space] <=> Hydrogen cyanide [cytosol] | several | - | - | -
CYO1a | 2 Ferricytochrome c [cytosol] + 2 H+ [cytosol] + Ubiquinol [cytosol] => 2 Ferrocytochrome c [cytosol] + 2 H+ [extracellular space] + Ubiquinone [cytosol] | several | - | AKG07_06005 and AKG07_06010 and AKG07_06000 | -
Menaquinol oxidase  71 protons | 2 H+ [cytosol] + Menaquinol 7 [cytosol] + 0.5 O2 [cytosol] => H2O [cytosol] + 2 H+ [extracellular space] + Menaquinone 7 [cytosol] | several | - | AKG07_10015 and AKG07_10010 and AKG07_10005 and AKG07_10000 | -
Cytidine transport in via proton symport | Cytidine [extracellular space] + H+ [extracellular space] <=> Cytidine [cytosol] + H+ [cytosol] | several | - | - | -
D lactate transport via proton symport | H+ [extracellular space] + D-Lactate [extracellular space] <=> H+ [cytosol] + D-Lactate [cytosol] | several | - | - | -
Deoxyadenosine transport in via proton symport | Deoxyadenosine [extracellular space] + H+ [extracellular space] => Deoxyadenosine [cytosol] + H+ [cytosol] | several | - | - | -
D-alanine transport via proton symport | D-Alanine [extracellular space] + H+ [extracellular space] <=> D-Alanine [cytosol] + H+ [cytosol] | several | - | AKG07_12195 or AKG07_12195 | -
M-diaminopimelic acid ABC transport | Meso-2,6-Diaminoheptanedioate [extracellular space] + ATP [cytosol] + H2O [cytosol] => Meso-2,6-Diaminoheptanedioate [cytosol] + ADP [cytosol] + H+ [cytosol] + Phosphate [cytosol] | several | - | - | -
DCAt2r | Decanoate (n-C10:0) [extracellular space] + H+ [extracellular space] <=> Decanoate (n-C10:0) [cytosol] + H+ [cytosol] | several | - | - | -
Deoxycytidine transport in via proton symport | Deoxycytidine [extracellular space] + H+ [extracellular space] => Deoxycytidine [cytosol] + H+ [cytosol] | several | - | - | -
DDCAt2r | Dodecanoate (n-C12:0) [extracellular space] + H+ [extracellular space] <=> Dodecanoate (n-C12:0) [cytosol] + H+ [cytosol] | several | - | - | -
2-dehydro-3-deoxy-D-gluconate transport via proton symport, reversible | 2-Dehydro-3-deoxy-D-gluconate [extracellular space] + H+ [extracellular space] <=> 2-Dehydro-3-deoxy-D-gluconate [cytosol] + H+ [cytosol] | several | - | - | -
Deoxyguanosine transport in via proton symport | Deoxyguanosine [extracellular space] + H+ [extracellular space] => Deoxyguanosine [cytosol] + H+ [cytosol] | several | - | - | -
Dihydroxyacetone transport via facilitated diffusion | Dihydroxyacetone [extracellular space] <=> Dihydroxyacetone [cytosol] | several | - | - | -
Deoxyinosine transport in via proton symport | Deoxyinosine [extracellular space] + H+ [extracellular space] => Deoxyinosine [cytosol] + H+ [cytosol] | several | - | - | -
Deoxyribose transport via diffusion | Deoxyribose [extracellular space] <=> Deoxyribose [cytosol] | several | - | - | -
D-serine transport via proton symport | H+ [extracellular space] + D-Serine [extracellular space] => H+ [cytosol] + D-Serine [cytosol] | several | - | AKG07_12195 | -
Deoxyuridine transport in via proton symport | Deoxyuridine [extracellular space] + H+ [extracellular space] => Deoxyuridine [cytosol] + H+ [cytosol] | several | - | - | -
EPMt2 | Epimelibiose [extracellular space] + H+ [extracellular space] => Epimelibiose [cytosol] + H+ [cytosol] | several | - | - | -
Ethanol reversible transport | Ethanol [extracellular space] <=> Ethanol [cytosol] | several | - | - | -
FALDt | Formaldehyde [extracellular space] <=> Formaldehyde [cytosol] | several | - | - | -
Iron (III) transport via ABC system | ATP [cytosol] + Fe3+ [extracellular space] + H2O [cytosol] => ADP [cytosol] + Fe3+ [cytosol] + H+ [cytosol] + Phosphate [cytosol] | several | 3.6.3.30 | - | -
Formate transport via diffusion | Formate [extracellular space] <=> Formate [cytosol] | several | - | - | -
D-fructose transport via PEP:Pyr PTS | D-Fructose [extracellular space] + Phosphoenolpyruvate [cytosol] => D-Fructose 1-phosphate [cytosol] + Pyruvate [cytosol] | several | - | AKG07_06900 and AKG07_06915 and AKG07_06920 | -
Fumarate reversible transport via symport | Fumarate [extracellular space] + H+ [extracellular space] <=> Fumarate [cytosol] + H+ [cytosol] | several | - | AKG07_02515 | -
GALIt2 | 1 alpha D Galactosyl myo inositol [extracellular space] + H+ [extracellular space] => 1 alpha D Galactosyl myo inositol [cytosol] + H+ [cytosol] | several | - | - | -
D galactose transport in via proton symport | D-Galactose [extracellular space] + H+ [extracellular space] => D-Galactose [cytosol] + H+ [cytosol] | several | - | AKG07_12620 | -
Galactose transport via sodium symport | D-Galactose [extracellular space] + Sodium [extracellular space] => D-Galactose [cytosol] + Sodium [cytosol] | several | - | - | -
GGLt2 | Galactosylglycerol [extracellular space] + H+ [extracellular space] => Galactosylglycerol [cytosol] + H+ [cytosol] | several | - | - | -
D-gluconate transport via proton symport, reversible | D-Gluconate [extracellular space] + H+ [extracellular space] <=> D-Gluconate [cytosol] + H+ [cytosol] | several | - | AKG07_16765 | -
D-glucose transport in via proton symport | D-Glucose [extracellular space] + H+ [extracellular space] <=> D-Glucose [cytosol] + H+ [cytosol] | several | - | AKG07_12620 | -
D-glucuronate transport via proton symport, reversible | D-Glucuronate [extracellular space] + H+ [extracellular space] => D-Glucuronate [cytosol] + H+ [cytosol] | several | - | - | -
L-glutamine transport via ABC system | ATP [cytosol] + L-Glutamine [extracellular space] + H2O [cytosol] => ADP [cytosol] + L-Glutamine [cytosol] + H+ [cytosol] + Phosphate [cytosol] | several | 3.6.3.21 | AKG07_08300 and (AKG07_16445 or AKG07_14980) and (AKG07_08305 or AKG07_16435 or AKG07_14975) | -
L-glutamate transport via ABC system | ATP [cytosol] + L-Glutamate [extracellular space] + H2O [cytosol] => ADP [cytosol] + L-Glutamate [cytosol] + H+ [cytosol] + Phosphate [cytosol] | several | 3.6.3.21 | AKG07_06590 and AKG07_06575 and AKG07_06580 and AKG07_06585 | -
L glutamate transport via proton symport  reversible | L-Glutamate [extracellular space] + H+ [extracellular space] <=> L-Glutamate [cytosol] + H+ [cytosol] | several | - | AKG07_10070 | -
Glyceraldehyde facilitated diffusion | D-Glyceraldehyde [extracellular space] <=> D-Glyceraldehyde [cytosol] | several | - | AKG07_03095 | -
Glycine betaine transport via ABC system | ATP [cytosol] + Glycine betaine [extracellular space] + H2O [cytosol] => ADP [cytosol] + Glycine betaine [cytosol] + H+ [cytosol] + Phosphate [cytosol] | several | - | AKG07_13225 and AKG07_13220 and (AKG07_09455 or AKG07_13235) and (AKG07_13230 or AKG07_09460) | -
Glycine betaine transport via proton symport, reversible | Glycine betaine [extracellular space] + H+ [extracellular space] <=> Glycine betaine [cytosol] + H+ [cytosol] | several | - | AKG07_13920 | -
GLYCAt2r | (R)-Glycerate [extracellular space] + H+ [extracellular space] <=> (R)-Glycerate [cytosol] + H+ [cytosol] | several | - | - | -
Glycolate transport via proton symport, reversible | Glycolate [extracellular space] + H+ [extracellular space] => Glycolate [cytosol] + H+ [cytosol] | several | - | - | -
GLYCLTt4 | Glycolate [extracellular space] + Sodium [extracellular space] => Glycolate [cytosol] + Sodium [cytosol] | several | - | AKG07_07560 | -
Glycerol transport via channel | Glycerol [cytosol] <=> Glycerol [extracellular space] | several | - | AKG07_03095 | -
Glycine reversible transport via proton symport | Glycine [extracellular space] + H+ [extracellular space] <=> Glycine [cytosol] + H+ [cytosol] | several | - | AKG07_12195 or AKG07_12195 | -
Guanosine transport in via proton symport | Guanosine [extracellular space] + H+ [extracellular space] => Guanosine [cytosol] + H+ [cytosol] | several | - | - | -
Guanine transport | Guanine [extracellular space] <=> Guanine [cytosol] | several | - | - | -
Hydrogen peroxide transport via diffusion | Hydrogen peroxide [extracellular space] <=> Hydrogen peroxide [cytosol] | several | - | - | -
H2O transport via diffusion | H2O [extracellular space] <=> H2O [cytosol] | several | - | - | -
H2St1_scoel | Hydrogen sulfide [extracellular space] <=> Hydrogen sulfide [cytosol] | several | - | - | -
Hexadecanoate transport via proton symport | H+ [extracellular space] + Hexadecanoate (n-C16:0) [extracellular space] <=> H+ [cytosol] + Hexadecanoate (n-C16:0) [cytosol] | several | - | - | -
L histidine reversible transport via proton symport | H+ [extracellular space] + L-Histidine [extracellular space] <=> H+ [cytosol] + L-Histidine [cytosol] | several | - | AKG07_12195 | -
HOMt2 | H+ [extracellular space] + L-Homoserine [cytosol] => H+ [cytosol] + L-Homoserine [extracellular space] | several | - | AKG07_09150 | -
HXAt2r | H+ [extracellular space] + Hexanoate (n-C6:0) [extracellular space] <=> H+ [cytosol] + Hexanoate (n-C6:0) [cytosol] | several | - | - | -
L-idonate transport via proton symport, reversible | H+ [extracellular space] + L-Idonate [extracellular space] <=> H+ [cytosol] + L-Idonate [cytosol] | several | 3.6.3 | AKG07_16765 | -
L-isoleucine transport via ABC system | ATP [cytosol] + H2O [cytosol] + L-Isoleucine [extracellular space] => ADP [cytosol] + H+ [cytosol] + L-Isoleucine [cytosol] + Phosphate [cytosol] | several | - | - | -
Indole transport via proton symport, reversible | H+ [extracellular space] + Indole [extracellular space] <=> H+ [cytosol] + Indole [cytosol] | several | - | - | -
INOSTt4 | Myo-Inositol [extracellular space] + Sodium [extracellular space] <=> Myo-Inositol [cytosol] + Sodium [cytosol] | several | - | - | -
Inosine transport in via proton symport | H+ [extracellular space] + Inosine [extracellular space] <=> H+ [cytosol] + Inosine [cytosol] | several | - | - | -
Lactose transport via ABC system (import) | ATP [cytosol] + H2O [cytosol] + Lactose [extracellular space] => ADP [cytosol] + H+ [cytosol] + Lactose [cytosol] + Phosphate [cytosol] | several | - | AKG07_00510 and AKG07_00515 and AKG07_00505 | -
L-leucine transport via ABC system | ATP [cytosol] + H2O [cytosol] + L-Leucine [extracellular space] => ADP [cytosol] + H+ [cytosol] + L-Leucine [cytosol] + Phosphate [cytosol] | several | - | - | -
LIPOt2 | H+ [extracellular space] + Lipoate [extracellular space] => H+ [cytosol] + Lipoate [cytosol] | several | - | - | -
Maltose transport via ABC system | ATP [cytosol] + H2O [cytosol] + Maltose [extracellular space] => ADP [cytosol] + H+ [cytosol] + Maltose [cytosol] + Phosphate [cytosol] | several | 3.6.3.19 | - | -
Maltohexaose transport via ABC system | ATP [cytosol] + H2O [cytosol] + Maltohexaose [extracellular space] => ADP [cytosol] + H+ [cytosol] + Maltohexaose [cytosol] + Phosphate [cytosol] | several | - | - | -
Maltopentaose transport via ABC system | ATP [cytosol] + H2O [cytosol] + Maltopentaose [extracellular space] => ADP [cytosol] + H+ [cytosol] + Maltopentaose [cytosol] + Phosphate [cytosol] | several | - | - | -
Maltotriose transport via ABC system | ATP [cytosol] + H2O [cytosol] + Maltotriose [extracellular space] => ADP [cytosol] + H+ [cytosol] + Maltotriose [cytosol] + Phosphate [cytosol] | several | 3.6.3 | - | -
Maltotetraose transport via ABC system | ATP [cytosol] + H2O [cytosol] + Maltotetraose [extracellular space] => ADP [cytosol] + H+ [cytosol] + Maltotetraose [cytosol] + Phosphate [cytosol] | several | 3.6.3 | - | -
MANGLYCpts | 2(alpha-D-Mannosyl)-D-glycerate [extracellular space] + Phosphoenolpyruvate [cytosol] => 2(alpha-D-Mannosyl-6-phosphate)-D-glycerate [cytosol] + Pyruvate [cytosol] | several | - | AKG07_06900 and AKG07_06915 and AKG07_06920 | -

Subsystem: Transport reactions